One subsystem of Moore2023 - Gloeocapsopsis dulcis model  (BioModels MODEL2303050001), a genome-scale metabolic model of Gloeocapsopsis dulcis: 44 reactions.
The model assigns no subsystems; reactions are grouped by the KEGG pathway of their KEGG reaction, so a group may be only a fragment of its pathway.

reaction | equation | compartment | EC | gene rule | PMID
Cytosine aminohydrolase | H2O + H+ + Cytosine => NH3 + Uracil | cytosol | 3.5.4.1 | - | -
UMP:diphosphate phospho-alpha-D-ribosyltransferase | Uracil + PRPP => PPi + H+ + UMP | cytosol | 2.4.2.9 | - | -
dGTP:uridine 5'-phosphotransferase | dGTP + Uridine <=> H+ + UMP + dGDP | cytosol | 2.7.1.48 | - | -
ATP:UMP phosphotransferase | ATP + H+ + UMP <=> ADP + UDP | cytosol | 2.7.4.14, 2.7.4.22, 2.7.4.4 | - | -
dCTP:uridine 5'-phosphotransferase | Uridine + dCTP <=> H+ + UMP + dCDP | cytosol | 2.7.1.48 | - | -
dUTP:uridine 5'-phosphotransferase | Uridine + dUTP <=> H+ + UMP + dUDP | cytosol | 2.7.1.48 | - | -
Uridine 5'-monophosphate phosphohydrolase | H2O + UMP => Phosphate + Uridine | cytosol | 3.1.3.5 | - | -
dTTP:uridine 5'-phosphotransferase | Uridine + TTP => H+ + UMP + dTDP | cytosol | 2.7.1.48 | - | -
dATP:uridine 5'-phosphotransferase | dATP + Uridine <=> H+ + UMP + dADP | cytosol | 2.7.1.48 | - | -
dATP:cytidine 5'-phosphotransferase | dATP + Cytidine <=> CMP + H+ + dADP | cytosol | 2.7.1.48 | - | -
ATP:dTMP phosphotransferase | ATP + H+ + dTMP <=> ADP + dTDP | cytosol | 2.7.4.13, 2.7.4.12, 2.7.4.9 | - | -
ATP:dTDP phosphotransferase | ATP + dTDP <=> ADP + TTP | cytosol | 2.7.4.6 | - | -
dTTP:cytidine 5'-phosphotransferase | TTP + Cytidine => CMP + H+ + dTDP | cytosol | 2.7.1.48 | - | -
UTP:uridine 5'-phosphotransferase | UTP + Uridine => UDP + H+ + UMP | cytosol | 2.7.1.48 | - | -
ATP:dUDP phosphotransferase | ATP + dUDP <=> ADP + dUTP | cytosol | 2.7.4.6 | - | -
dUTP:cytidine 5'-phosphotransferase | dUTP + Cytidine <=> CMP + H+ + dUDP | cytosol | 2.7.1.48 | - | -
ATP:dUMP phosphotransferase | ATP + H+ + dUMP <=> ADP + dUDP | cytosol | 2.7.4.9, 2.7.4.4 | - | -
ATP:dCMP phosphotransferase | ATP + H+ + dCMP <=> ADP + dCDP | cytosol | 2.7.4.14, 2.7.4.25 | - | -
ATP:dCDP phosphotransferase | ATP + dCDP <=> ADP + dCTP | cytosol | 2.7.4.6 | - | -
dCTP aminohydrolase | H2O + H+ + dCTP => NH3 + dUTP | cytosol | 3.5.4.13 | - | -
dCTP:cytidine 5'-phosphotransferase | dCTP + Cytidine <=> CMP + H+ + dCDP | cytosol | 2.7.1.48 | - | -
dGTP:cytidine 5'-phosphotransferase | dGTP + Cytidine <=> CMP + H+ + dGDP | cytosol | 2.7.1.48 | - | -
2'-Deoxycytidine 5'-monophosphate phosphohydrolase | H2O + dCMP => Phosphate + Deoxycytidine | cytosol | 3.1.3.5, 3.1.3.- | - | -
Cytidine-5'-monophosphate phosphohydrolase | H2O + CMP => Phosphate + Cytidine | cytosol | 3.1.3.5, 3.1.3.91 | - | -
ATP:UDP phosphotransferase | ATP + UDP <=> ADP + UTP | cytosol | 2.7.4.6 | - | -
Uridine triphosphate pyrophosphohydrolase | H2O + UTP => PPi + 2 H+ + UMP | cytosol | 3.6.1.19, 3.6.1.8 | - | -
UTP:L-glutamine amido-ligase (ADP-forming) | H2O + ATP + L-Glutamine + UTP => ADP + Phosphate + L-Glutamate + CTP + 2 H+ | cytosol | 6.3.4.2 | - | -
CTP diphosphohydrolase (diphosphate-forming) | H2O + CTP => PPi + CMP + 2 H+ | cytosol | 3.6.1.65, 3.6.1.8, 3.6.1.- | - | -
CTP aminohydrolase | H2O + CTP + H+ => NH3 + UTP | cytosol | 3.5.4.13 | - | -
UTP:ammonia ligase(ADP-forming) | ATP + NH3 + UTP => ADP + Phosphate + CTP + 2 H+ | cytosol | 6.3.4.2 | - | -
2'-Deoxyuridine 5'-triphosphate:oxydized-thioredoxin 2'-oxidoreductase | CTP + trdrd => dCTP + trdox + H2O | cytosol | 1.17.4.2 | - | -
ATP:CDP phosphotransferase | ATP + CDP <=> ADP + CTP | cytosol | 2.7.4.6 | - | -
ATP:2'-deoxy-5-hydroxymethylcytidine-5'-diphosphate phosphotransferase | ATP + 2'-Deoxy-5-hydroxymethylcytidine-5'-diphosphate => ADP + 2'-Deoxy-5-hydroxymethylcytidine-5'-triphosphate | cytosol | 2.7.4.6 | - | -
(S)-Dihydroorotate amidohydrolase | H2O + S-Dihydroorotate <=> H+ + N-Carbamoyl-L-aspartate | cytosol | 3.5.2.3 | - | -
hydrogen-carbonate:L-glutamine amido-ligase (ADP-forming, carbamate-phosphorylating) | H2O + 2 ATP + L-Glutamine + H2CO3 => 2 ADP + Phosphate + L-Glutamate + 2 H+ + Carbamoylphosphate | cytosol | 6.3.5.5 | - | -
Carbamoyl-phosphate:L-aspartate carbamoyltransferase | L-Aspartate + Carbamoylphosphate => Phosphate + H+ + N-Carbamoyl-L-aspartate | cytosol | 2.1.3.2 | - | -
NADPH:oxidized-thioredoxin oxidoreductase | NADP + trdrd => NADPH + H+ + trdox | cytosol | 1.6.4.5, 1.8.1.9 | - | -
5,10-Methylenetetrahydrofolate:dUMP C-methyltransferase | 5-10-Methylenetetrahydrofolate + dUMP => dTMP + Dihydrofolate | cytosol | 2.1.1.45 | - | -
Thymidylate 5'-phosphohydrolase | H2O + dTMP => Phosphate + Thymidine | cytosol | 3.1.3.5, 3.1.3.35 | - | -
ATP:CMP phosphotransferase | ATP + CMP + H+ <=> ADP + CDP | cytosol | 2.7.4.14, 2.7.4.25 | - | -
5-Methylcytosine aminohydrolase | H2O + H+ + 5-Methylcytosine => NH3 + Thymine | cytosol | 3.5.4.1 | - | -
Orotidine-5'-phosphate:diphosphate phospho-alpha-D-ribosyl-transferase | PRPP + Orotate => PPi + H+ + Orotidylic acid | cytosol | 2.4.2.10 | - | -
orotidine-5'-phosphate carboxy-lyase (UMP-forming) | H+ + Orotidylic acid => CO2 + UMP | cytosol | 4.1.1.23 | - | -
2'-Deoxyuridine 5'-monophosphate phosphohydrolase | H2O + dUMP => Phosphate + Deoxyuridine | cytosol | 3.1.3.5 | - | -

Subsystem: Pyrimidine metabolism